NAP1L3 (Homo sapiens): relations recorded in Comparative Toxicogenomics Database
Pathway Commons computed the links between genes from records about chemicals. Many just mean that two genes share a chemical or a treatment in the cited papers.

NAP1L3 has its expression controlled by INS [PMID 28628672].
NAP1L3 is affected by 3-isobutyl-1-methyl-7H-xanthine [PMID 28628672]; 4,4'-sulfonyldiphenol [PMID 28628672]; Cuprizon [PMID 34122009]; S-(1,2-dichlorovinyl)-L-cysteine [PMID 35811015]; Zinc deficiency [PMID 16979875]; aflatoxin B1 [PMID 20106945, 27153756]; aldehyde [PMID 25014914]; benzo[a]pyrene [PMID 22316170]; bisphenol A [PMID 28628672, 30816183, 31715268, 32528016, 34947998]; butanal [PMID 26079696]; cisplatin [PMID 27392435]; cyclosporin A [PMID 20106945]; dexamethasone [PMID 28628672]; doxorubicin [PMID 29803840]; haloperidol [PMID 34122009]; indometacin [PMID 28628672]; iron dichloride [PMID 35984750]; lipopolysaccharide [PMID 35811015]; methylmercury chloride [PMID 28001369]; nickel atom [PMID 25583101]; pentanal [PMID 26079696]; phorbol 13-acetate 12-myristate [PMID 16979875]; propanal [PMID 26079696]; silicon dioxide [PMID 23806026]; sunitinib [PMID 31533062].
NAP1L3 is affected by valproic acid [PMID 29154799].